Candidate Homo sapiens genes, from OCR of the figure and alias matching: CXCR4, BCR, SYK, LYN, BTK, PLCG2

Caption: BTK in involved in the signaling of multiple receptors that together control cell migration, adhesion, survival and proliferation. Activation of BTK is triggered upon BCR stimulation, for example, after antigen (Ag) binding, as shown on the left hand side. The BCR signaling pathway is thought to play a major role in mediating B-cell survival and proliferation in normal and neoplastic B-cells. In addition, BTK mediates signals derived from chemokine receptors, such as the CXCR4 receptor, which binds to the chemokine CXCL12 (SDF-1) to mediate homing and migration. Both CXCR4 and the BCR also regulate adhesion molecules such as integrins, which are essential for tissue homing and retention. Consequently, inhibition of BTK results in redistribution of tissue-resident CLL cells into the blood and inhibition of re-homing. Reproduced, with permission, from [].
Paper: Pharmacokinetic and pharmacodynamic evaluation of ibrutinib for the treatment of chronic lymphocytic leukemia: rationale for lower doses. Prithviraj Bose, et al. Expert Opin Drug Metab Toxicol. 2016 Nov;12(11):1381-1392. PMC5391303, F1
Pathway figure: Pharmacokinetic and pharmacodynamic evaluation of ibrutinib for the treatment of chronic lymphocytic leukemia: rationale for lower doses
